1,7-phenanthroline
Rattus norvegicus, Comparative Toxicogenomics Database, MeSH C053486

1,7-phenanthroline results in increased expression of protein:
- Cyp1a1, Cyp1a2, UGT1A6 (PMID 17967931)

Interactions in context:
- 1,7-phenanthroline inhibits the reaction [Tetrachlorodibenzodioxin binds to AHR protein] (PMID 1322109)
- 1,7-phenanthroline inhibits the reaction [Tetrachlorodibenzodioxin promotes the reaction [AHR protein binds to CYP1A1 enhancer]] (PMID 1322109)
- 1,7-phenanthroline inhibits the reaction [[Dietary Fats co-treated with Dietary Sucrose] results in decreased expression of CYP1A1 protein] (PMID 17967931)
- 1,7-phenanthroline inhibits the reaction [[Dietary Fats co-treated with Dietary Sucrose] results in decreased expression of CYP1A2 protein] (PMID 17967931)
- 1,7-phenanthroline promotes the reaction [[Dietary Fats co-treated with Dietary Sucrose] results in increased expression of UGT1A6 protein] (PMID 17967931)
